4-hydroxymercuribenzoate
Rattus norvegicus, Comparative Toxicogenomics Database, MeSH C030601

4-hydroxymercuribenzoate results in decreased activity of protein:
- Ggh (PMID 17449573)

Interactions in context:
- 4-hydroxymercuribenzoate inhibits the reaction [Acetaldehyde results in increased expression of COL1A1 mRNA] (PMID 12223100)
- 4-hydroxymercuribenzoate inhibits the reaction [Acetaldehyde results in increased expression of FN1 mRNA] (PMID 8151099)
- 4-hydroxymercuribenzoate inhibits the reaction [GGH protein results in increased hydrolysis of Folic Acid] (PMID 17449573)
